Reaction: UDP + 1-16:0-2-18:2-digalactosyldiacylglycerol = UDP-alpha-D-galactose + (2S)-1-O-(7Z,10Z)-hexadecadienoyl-2-O-linoleoyl-3-O-beta-D-galactopyranosyl-sn-glycerol
Not balanced or not checked.

The same reaction in each source database:
- ModelSEED: UDP-galactose + 4 H+ + 1-(9Z,12Z-octadecadienoyl)-2-(7Z,10Z-hexadecadienoyl)-3-O-beta-D-galactosyl-sn-glycerol = UDP + 1-16:0-2-18:2-digalactosyldiacylglycerol

Names: Digalactosyldiacylglycerol synthase; RXN-1225.c.chlamyexp.CPD-2189_CPD-8163; digalactosyldiacylglycerol synthase
EC numbers: 2.4.1.241 (digalactosyldiacylglycerol synthase)
Source identifiers: ModelSEED rxn38924
MetaNetX MNXR182614
